Type: protein
Organism: Homo sapiens

Targets:
1. [this protein] up-regulates the activity of Cullin 3-RBX1-Skp1 (complex) by binding. PMID 32433973, PMID 22358839
2. [this protein] up-regulates the activity of LNPK by binding. PMID 32433973
3. [this protein] up-regulates the activity of SEC31A by binding. PMID 22358839
4. [this protein] up-regulates the activity of SEC31B by binding. PMID 22358839
5. [this protein] destabilizes DVL1 by binding. PMID 16547521

Regulator: KLHL12
Identifier: Q53G59
Protein name: Kelch-like protein 12